Transcription factor: CXXC1 (CXXC finger protein 1)
Species: Homo sapiens
Database: CollecTRI
Content: signed transcription factor to target gene interactions collected from curated and text-mined resources

Targets with no sign in the literature, counted as activated by default (21):
- GHRHR (growth hormone releasing hormone receptor): ExTRI; PMID 19207817
- SPN (sialophorin): ExTRI; PMID 9710633
- BAG6 (BAG cochaperone 6): ExTRI; PMID 23851690
- ACTA2 (actin alpha 2, smooth muscle): ExTRI; PMID 21435439
- BAK1 (BCL2 antagonist/killer 1): ExTRI; PMID 23954442
- ADORA2A (adenosine A2a receptor): ExTRI; PMID 20002525
- BDNF (brain derived neurotrophic factor): ExTRI; PMID 20410295, 21765426
- PPP1CC (protein phosphatase 1 catalytic subunit gamma): ExTRI; PMID 20720536
- OPRM1 (opioid receptor mu 1): ExTRI; PMID 21326195
- CCNA1 (cyclin A1): ExTRI; PMID 10757815
- SLC12A5 (solute carrier family 12 member 5): ExTRI; PMID 23440186
- MT1A (metallothionein 1A): ExTRI; PMID 20139074
- KLF2 (KLF transcription factor 2): ExTRI; PMID 23723375
- IGFBP3 (insulin like growth factor binding protein 3): ExTRI; PMID 15247904
- NOS2 (nitric oxide synthase 2): ExTRI; PMID 22215089
- RB1 (RB transcriptional corepressor 1): ExTRI; PMID 21663659
- POMC (proopiomelanocortin): ExTRI; PMID 24506071
- HOXA7 (homeobox A7): ExTRI; PMID 18082152
- RELN (reelin): ExTRI; PMID 17065238
- YWHAG (tyrosine 3-monooxygenase/tryptophan 5-monooxygenase activation protein gamma): ExTRI; PMID 23851690
- VIM (vimentin): ExTRI; PMID 20139074
